HOXB6 (Homo sapiens): relations recorded in Comparative Toxicogenomics Database
Gene-to-gene relations here were derived automatically, often by joining two papers through a shared chemical. They need not mean that one gene acts on the other.

HOXB6 has its expression controlled by TGFB1 [PMID 30165855].
HOXB6 is affected by 17beta-estradiol [PMID 23019147, 30165855]; 2,2',5,5'-tetrachlorobiphenyl [PMID 36804509]; 8'-apo-beta,psi-caroten-8'-al [PMID 17034753]; Aroclor 1254 [PMID 16934159]; CGP 52608 [PMID 28238834]; FR900359 [PMID 37730182]; Mercury [PMID 16823088]; N(alpha)-methyl-L-tryptophan [PMID 31054353]; Resveratrol [PMID 23557933]; aflatoxin B1 [PMID 27153756]; all-trans-retinoic acid [PMID 9006080, 16604517, 21934132, 28689802]; amiodarone [PMID 19774075]; amosite asbestos [PMID 29626692]; aristolochic acid A [PMID 33212167]; arsenite(3-) [PMID 23974009]; azaspiracid [PMID 28939011]; benzo[a]pyrene diol epoxide I [PMID 20382639]; beta-carotene [PMID 17034753]; butanal [PMID 26079696]; cobalt dichloride [PMID 19376846]; crocidolite asbestos [PMID 29626692]; cytarabine [PMID 21198554]; disodium selenite [PMID 18175754]; genistein [PMID 26865667]; hydrogen peroxide [PMID 20044591].
HOXB6 is affected by iron dichloride [PMID 35984750]; quercetin [PMID 30152185]; silicon dioxide [PMID 25895662]; testosterone enanthate [PMID 17440010]; triclosan [PMID 30510588]; valproic acid [PMID 17963808, 25979313].
HOXB6 is in a complex with RORA.